FMN regulon
Aggregatibacter aphrophilus NJ8700, RegPrecise 3

Biological process: Riboflavin biosynthesis
Effector: Flavin mononucleotide
Regulator family: RF00050
Regulog: FMN - Pasteurellales
Regulator type: RNA regulatory element
Size: 1 genes in 1 operons
Method: comparative genomics reconstruction; positions are relative to the first gene's start codon

Regulated operons:
Operon ribB
  Element: CGCGCATTCTCAGGG... at -266 (score 112.1)
  ribB (NT05HA_1865): 3,4-dihydroxy-2-butanone 4-phosphate synthase
